TUSC1: innate immunity interactions
Curated in InnateDB. Organism: Homo sapiens.

TUSC1 interacts with ELAVL1 (physical association; TUSC1 rna). anti bait coimmunoprecipitation, epithelial cell, cervical cell line, PMID 19322201